Tricarboxylic acid cycle in Akkermansia muciniphila (strain ATCC BAA-835 / DSM 22959 / JCM 33894 / BCRC 81048 / CCUG 64013 / CIP 107961 / Muc)

Class: Carbohydrate metabolism

Sub-pathway: succinate from succinyl-CoA (ligase route)
Step 1 of 1: Succinate--CoA ligase [ADP-forming] subunit beta, gene sucC (Amuc_1713), UniProt B2UMH5, EC 6.2.1.5
  succinyl-CoA + ADP + phosphate => succinate + ATP + CoA [RHEA:17661]
  succinyl-CoA + GDP + phosphate => GTP + succinate + CoA [RHEA:22120]
  Cofactors: Mg(2+)
  Evidence for the pathway: by sequence model
